Organism: Strychnos nux-vomica (Poison nut) (Strychnine tree)

Member: Strychnine-10-hydroxylase, gene 10H, UniProt P0DO85, EC 1.14.14.189
  strychnine + reduced [NADPH--hemoprotein reductase] + O2 => 10-hydroxystrychnine + oxidized [NADPH--hemoprotein reductase] + H2O + H(+) [RHEA:80931] PMID:35794473
  Cofactors: heme
  Location: Membrane; Single-pass membrane protein
  Evidence for the pathway: experimental (PMID:35794473)
Member: Strychnine-11-hydroxylase, gene 11H, UniProt P0DO87, EC 1.14.14.190
  beta-colubrine + reduced [NADPH--hemoprotein reductase] + O2 => 11-demethylbrucine + oxidized [NADPH--hemoprotein reductase] + H2O + H(+) [RHEA:80939] PMID:35794473
  Cofactors: heme
  Location: Membrane; Single-pass membrane protein
  Function: Monooxygenase involved in the biosynthesis of curare monoterpene indole alkaloids (MIAs), natural products such as strychnine, a neurotoxic compound used as a pesticide to control rodents, and its pharmacologically active derivatives, including brucine, used to regulate blood pressure (PubMed:35794473). Curare alkaloids act as animal glycine receptor antagonists (PubMed:35794473). Catalyzes the conversion of beta-colubrine to 11-deMe brucine (PubMed:35794473).
  Evidence for the pathway: experimental (PMID:35794473)
Member: 17,18-epoxy-17-hydroxycur-19-ene N-malonyltransferase, gene AT, UniProt P0DO84, EC 2.3.1.325
  17,18-epoxy-17-hydroxycur-19-ene + malonyl-CoA => prestrychnine + CoA [RHEA:80919] PMID:35794473
  Location: Cytoplasm
  Function: Malonylransferase involved in the biosynthesis of curare monoterpene indole alkaloids (MIAs), natural products such as strychnine, a neurotoxic compound used as a pesticide to control rodents, and its pharmacologically active derivatives, including brucine, used to regulate blood pressure (PubMed:35794473). Curare alkaloids act as animal glycine receptor antagonists (PubMed:35794473). Catalyzes the conversion of 17,18-epoxy-17-hydroxycur-19-ene (Wieland-Gumlich aldehyde) to prestrychnine, which is spontaneously converted into strychnine and isostrychnine (PubMed:35794473).
  Evidence for the pathway: experimental (PMID:35794473)
Member: Geissoschizine oxidase, gene GO, UniProt P0DO79, EC 1.14.19.80
  (19E)-geissoschizine + reduced [NADPH--hemoprotein reductase] + O2 => akuammicine + formate + oxidized [NADPH--hemoprotein reductase] + H2O + H(+) [RHEA:58520] PMID:35794473
  (19E)-geissoschizine + reduced [NADPH--hemoprotein reductase] + O2 => 3,17-didehydrostemmadenine + oxidized [NADPH--hemoprotein reductase] + 2 H2O [RHEA:58516] PMID:35794473
  3,17-didehydrostemmadenine => 17-dehydropreakuammicine [RHEA:79587] PMID:35794473
  Cofactors: heme
  Location: Membrane; Single-pass membrane protein
  Function: Monooxygenase involved in the biosynthesis of curare monoterpene indole alkaloids (MIAs), natural products such as strychnine, a neurotoxic compound used as a pesticide to control rodents, and its pharmacologically active derivatives, including brucine, used to regulate blood pressure (PubMed:35794473). Curare alkaloids act as animal glycine receptor antagonists (PubMed:35794473). Catalyzes the conversion of geissoschizine to dehydropreakuammicine by cyclization, which is spontaneously converted into akuammicine by aromatization (PubMed:35794473).
  Evidence for the pathway: experimental (PMID:35794473)
Member: Norfluorocurarine oxidase, gene NO, UniProt P0DO82, EC 1.14.14.188
  norfluorocurarine + reduced [NADPH--hemoprotein reductase] + O2 => 18-hydroxynorfluorocurarine + oxidized [NADPH--hemoprotein reductase] + H2O + H(+) [RHEA:80907] PMID:35794473
  Cofactors: heme
  Location: Membrane; Single-pass membrane protein
  Evidence for the pathway: experimental (PMID:35794473)
Member: Norfluorocurarine synthase 1, gene NS1, UniProt P0DO80, EC 3.1.1.123
  17-dehydropreakuammicine + H2O => norfluorocurarine + methanol + CO2 [RHEA:80899] PMID:35794473
  Evidence for the pathway: experimental (PMID:35794473)
Member: Norfluorocurarine synthase 2, gene NS2, UniProt P0DO81, EC 3.1.1.123
  17-dehydropreakuammicine + H2O => norfluorocurarine + methanol + CO2 [RHEA:80899] PMID:35794473
  Evidence for the pathway: experimental (PMID:35794473)
Member: Strychnine O-methyltransferase, gene OMT, UniProt P0DO86, EC 2.1.1.397
  10-hydroxystrychnine + S-adenosyl-L-methionine => beta-colubrine + S-adenosyl-L-homocysteine + H(+) [RHEA:80935] PMID:35794473
  11-demethylbrucine + S-adenosyl-L-methionine => brucine + S-adenosyl-L-homocysteine + H(+) [RHEA:80943] PMID:35794473
  Evidence for the pathway: experimental (PMID:35794473)
Member: 18-hydroxynorfluorocurarine reductase, gene WS, UniProt P0DO83, EC 1.5.1.57
  norfluorocurarine + NADPH + H(+) => (19E)-cur-19-en-17-al + NADP(+) [RHEA:80903] PMID:35794473
  18-hydroxynorfluorocurarine + NADPH + H(+) => 17,18-epoxy-17-hydroxycur-19-ene + NADP(+) [RHEA:80911] PMID:35794473
  Cofactors: Zn(2+)
  Function: Alcohol dehydrogenase involved in the biosynthesis of curare monoterpene indole alkaloids (MIAs), natural products such as strychnine, a neurotoxic compound used as a pesticide to control rodents, and its pharmacologically active derivatives, including brucine, used to regulate blood pressure (PubMed:35794473). Curare alkaloids act as animal glycine receptor antagonists (PubMed:35794473). Catalyzes the conversion of norfluorocurarine to desoxy Wieland-Gumlich aldehyde, and of 18-OH norfluorocurarine to Wieland-Gumlich aldehyde (PubMed:35794473).
  Evidence for the pathway: experimental (PMID:35794473)

Pathway: Alkaloid biosynthesis in Strychnos nux-vomica (Poison nut) (Strychnine tree).
